A compound

Properties
Formula: C6H6FN
Exact mass: 111.0484
Mol weight: 111.12

Name of this compound: 4-Fluoroaniline
KEGG compound C11014
Also called: p-Fluoroaniline

Comment
2-Fluoroaniline
3-Fluoroaniline

Cross-references
CAS: 371-40-4
PubChem: 13197
ChEBI: 28546
J-GLOBAL: J33.843E
